Ortholog: McKusick-Kaufman syndrome protein
KEGG ortholog K09492
Symbol: MKKS

Diseases
- Bardet-Biedl syndrome (H00418)
- McKusick-Kaufman syndrome (H02180)

Functional classification
- KEGG Orthology (KO) > Brite Hierarchies > Protein families: genetic information processing > Chaperones and folding catalysts
- KEGG Orthology (KO) > Brite Hierarchies > Protein families: signaling and cellular processes > Cilium and associated proteins
- Chaperones and folding catalysts > Heat shock proteins > HSP60 / Chaperonin
- Cilium and associated proteins > Primary cilia and associated proteins > BBS-CCT complex

Genes in model organisms
- Homo sapiens (human): MKKS
- Mus musculus (house mouse): Mkks
- Rattus norvegicus (rat): Mkks
- Danio rerio (zebrafish): mkks

References
- Seo S et al. BBS6, BBS10, and BBS12 form a complex with CCT/TRiC family chaperonins and mediate BBSome assembly. Proc Natl Acad Sci U S A 107:1488-93 (2010) PMID:20080638
